rpl28 (ZFIN:ZDB-GENE-040930-10)
GO-CAM causal activity model. Organism: Danio rerio.

Annotated activities:
- rpl28 acts causally upstream of or within chordate embryonic development [PMID 17183665]